New azodyrecins identified by a genome mining-directed reactivity-based screening
New azodyrecins identified by a genome mining-directed reactivity-based screening. Atina Rizkiya Choirunnisa, et al. Beilstein J Org Chem. 2022;18:1017-1025. PMC9379638, SF2

Proposed biosynthetic pathway of azodyrecin.
